Regulator: SACM1L
Type: protein
Organism: Homo sapiens
Identifier: Q9NTJ5
Protein name: Phosphatidylinositol-3-phosphatase SAC1

Targets:
SACM1L down-regulates Receptor_mediated_ endocytosis (phenotype) (indirect). PMID 22253445
SACM1L down-regulates the quantity of phosphatidylinositol 4-phosphate (small molecule) by chemical modification. PMID 22253445